Transferred to 1.14.14.47
EC 1.14.13.165
Class: Oxidoreductases > Acting on paired donors, with incorporation or reduction of molecular oxygen > With NADH or NADPH as one donor, and incorporation of one atom of oxygen into the other donor

Comment:
Transferred entry: nitric-oxide synthase [NAD(P)H]. Now classified as EC 1.14.14.47, nitric-oxide synthase (flavodoxin)

History:
EC 1.14.13.165 created 2012, deleted 2017
